Ortholog: Aeromonas phage exonuclease recombination-associated
KEGG ortholog K27371

Functional classification
KEGG Orthology (KO) > Not Included in Pathway or Brite > Unclassified: genetic information processing > Viral proteins
